D-galacturonate degradation via prokaryotic oxidative pathway in Agrobacterium fabrum (strain C58 / ATCC 33970) (Agrobacterium tumefaciens (strain C58))

Class: Carbohydrate acid metabolism

Member: D-galactarolactone isomerase, gene Atu3138, UniProt A9CEQ7, EC 5.4.1.4
  D-galactaro-1,5-lactone = D-galactaro-1,4-lactone [RHEA:45580] PMID:24450804
  Evidence for the pathway: experimental (PMID:24450804)
Member: D-galactarolactone cycloisomerase, gene gci (Atu3139), UniProt A9CEQ8, EC 5.5.1.27
  D-glucaro-1,4-lactone = 5-dehydro-4-deoxy-D-glucarate + H(+) [RHEA:45604] PMID:22493433, PMID:24450804
  D-galactaro-1,4-lactone = 5-dehydro-4-deoxy-D-glucarate + H(+) [RHEA:45600] PMID:22493433, PMID:24450804
  Cofactors: Mg(2+)
  Evidence for the pathway: experimental (PMID:24450804)
Member: Uronate dehydrogenase, gene udh (Atu3143), UniProt Q7CRQ0, EC 1.1.1.203
  beta-D-galacturonate + NAD(+) = D-galactaro-1,5-lactone + NADH + H(+) [RHEA:22404] PMID:19060141, PMID:19921179
  beta-D-glucuronate + NAD(+) = D-glucaro-1,5-lactone + NADH + H(+) [RHEA:43500] PMID:19060141, PMID:19921179
  Evidence for the pathway: experimental (PMID:24450804)
